Causal activity model. Organism: Danio rerio.

1. activity of kif2c [PMID 32354205]
   is causally upstream of or within hematopoietic stem cell homeostasis [PMID 32354205]

Gene products: kif2c

Model: ZDB-PUB-200502-3 kif2c